RHEA:77831: N-(1-deoxy-beta-D-fructopyranos-1-yl)-L-glutamate + O2 + H2O = 2-dehydro-D-glucose + L-glutamate + H2O2

Left side:
- N-(1-deoxy-beta-D-fructopyranos-1-yl)-L-glutamate [N-(1-deoxy-β-D-fructopyranos-1-yl)-L-glutamate(1−)]: CHEBI:228149; formula C11H18NO9, charge -1; SMILES O=C([O-])CC[C@H]([NH2+]C[C@@]1(O)OC[C@@H](O)[C@@H](O)[C@@H]1O)C(=O)[O-]
- O2 [dioxygen]: CHEBI:15379; formula O2, charge 0; SMILES O=O
- H2O [water]: CHEBI:15377; formula H2O, charge 0; SMILES O
Right side:
- 2-dehydro-D-glucose [2-dehydro-D-glucopyranose]: CHEBI:16609; formula C6H10O6, charge 0; SMILES O=C1C(O)O[C@H](CO)[C@@H](O)[C@@H]1O
- L-glutamate [L-glutamate(1−)]: CHEBI:29985; formula C5H8NO4, charge -1; SMILES [NH3+][C@@H](CCC(=O)[O-])C(=O)[O-]
- H2O2 [hydrogen peroxide]: CHEBI:16240; formula H2O2, charge 0; SMILES OO
Reaction SMILES (left to right): O=C([O-])CC[C@H]([NH2+]C[C@@]1(O)OC[C@@H](O)[C@@H](O)[C@@H]1O)C(=O)[O-].O=O.[H]O[H]>>O=C1C(O)O[C@H](CO)[C@@H](O)[C@@H]1O.[NH3+][C@@H](CCC(=O)[O-])C(=O)[O-].[H]OO[H]
Status: approved, chemically balanced.
Comment: Multi-step reaction: RHEA:77835 + RHEA:77839 Published in: Horiuchi, T., Kurokawa, T. and Saito, N. Purification and properties of fructosyl-amino acid oxidase from Corynebacterium sp. 2-4-1. Agr Biol Chem Tokyo 53 (1989) 103–110. DOI: 10.1080/00021369.1989.10869245
Specific form of: an N-(1-deoxy-beta-D-fructopyranos-1-yl)amine + O2 + H2O = an aliphatic amine + 2-dehydro-D-glucose + H2O2 (RHEA:77787)

Literature: PMID:14568004, PMID:12506967
